Specific Flavonoids and Their Biosynthetic Pathway in Scutellaria baicalensis
Specific Flavonoids and Their Biosynthetic Pathway in Scutellaria baicalensis. Tianlin Pei, et al. Front Plant Sci. 2022;13:866282. PMC8928390, F2

Two pathways responsible for biosynthesis of flavones in Scutellaria baicalensis. The classic flavone pathway makes scutellarein in aerial tissues (left hand), while 4′-deoxyRSFs are produced by a newly evolved pathway in roots (right hand). PAL, phenylalanine ammonialyase; C4H, cinnamate 4-hydroxylase; CLL-7, cinnamate-CoA ligase; CLL-1, 4-coumarate CoA ligase; CHS, chalcone synthase; CHI, chalcone isomerase; FNSII, flavone synthase II; F6H, flavone 6-hydroxylase; F8H, flavone 8-hydroxylase; PFOMT, flavonoid O-methyltransferases; UBGAT, baicalein 7-O-glucuronosyltransferase.
